Cross-repressive interactions between Lrig3 and Netrin1 shape the architecture of the inner ear
Cross-repressive interactions between Lrig3 and Netrin1 shape the architecture of the inner ear. Victoria E. Abraira, et al. Development. ;135(24):4091-4099. PMC2892390, F7

(A) A diagrammatic view of the lateral pouch during canal morphogenesis. Cross-repressive interactions between Lrig3 and Ntn1 define the boundary between fusing (blue) and non-fusing (red) regions of the otic epithelium. When the regulatory loop is interrupted by loss of Lrig3, fusion is expanded, while in Ntn1 mutants, fusion does not occur. Interactions between Lrig3 and Ntn1 ensure that these two genes become confined to distinct domains of the lateral pouch. (B) We propose the following model for the Lrig3/Ntn1 feedback loop. Lrig3 is present throughout the canal pouch before fusion and inhibits activity of a receptor tyrosine kinase (RTK) signaling pathway (1). Subsequently, fusion is initiated by an unknown fusion plate signal, which we hypothesize acts through the RTK pathway by inhibiting Lrig3 (2), resulting in transcription of Ntn1 (3). Lrig3 initially continues to be transcribed, as expected for a feedback-induced antagonist. However, the increased levels of Ntn1 eventually inhibit Lrig3 expression, either by inhibiting Lrig3 or by potentiating activity of the fusion plate signal. For instance, Ntn1 protein may augment activity of the RTK pathway by promoting basal lamina breakdown (4).

Possible Homo sapiens genes, matched automatically to the figure's text: NTN1, LRIG3
